STAP2 (Homo sapiens): relations recorded in PhosphoSitePlus

STAP2 has its phosphorylation controlled by JAK2 [PMID 12540842, 19393627, 20736484, 22617229, 27251275, 35725273]; LCK [PMID 12540842, 19393627, 22617229, 27251275, 35725273]; PTK6 [PMID 12540842, 19393627, 22617229, 27251275, 35725273]; SRC [PMID 12540842, 19393627, 20736484, 22617229, 27251275, 35725273].
STAP2 has its state changed by PTK6 [PMID 12540842, 19393627, 22617229, 27251275, 35725273].